Schaaf-Yang syndrome
KEGG disease H02325
Category: Congenital malformation

Schaaf-Yang syndrome is a Prader-Willi-like disease, manifesting developmental delay, intellectual disability, hypotonia, feeding difficulties, and autism spectrum disorder. It has been reported that truncating mutations in MAGEL2, which is located in the Prader-Willi critical region 15q11-13, cause this disease.

## Genes
* MAGEL2 (MAGE family member L2)

## Parent group
* Prader-Willi syndrome
* Male hypogonadism

## Classification
* Human diseases in ICD-11 classification > 20 Developmental anomalies > LD90  Conditions with disorders of intellectual development as a relevant clinical feature

## Cross-references
* ICD-11: LD90.Y
* ICD-10: Q87.1
* OMIM: 615547

## References
* Schaaf CP et al. Truncating mutations of MAGEL2 cause Prader-Willi phenotypes and autism. Nat Genet 45:1405-8 (2013) doi:10.1038/ng.2776
* Fountain MD et al. The phenotypic spectrum of Schaaf-Yang syndrome: 18 new affected individuals from 14 families. Genet Med 19:45-52 (2017) doi:10.1038/gim.2016.53
